Regulated operon: yfiT
Organism: Bacillus subtilis 168
Source: DBTBS 4.1

Genes
Genes Synonyms Direction Genome position Function COG ID
yfiT
+ 913924..914460

x1515-BAC  

Operon evidence: Northern blotting; upstream and downstream genes are on the opposite strand
Reference: BSORF

Promoters

No Data

Terminator

Terminator sequence Absolute position Position from stop codon Free energy [kcal/mol] Downstream of
TTCAGGAACGGGAATGCGTTCGATTTGTTCTTGTAAAG
     >>>>>      <<<<<
914600..914615
140..155
-7.7
yfiT
